Antazoline H1 Antihistamine Smooth Muscle Relaxation Action Pathway (SMP0174912, PW176598)

Organism: Homo sapiens
Category: Metabolite Pathway / Drug Action

Description:
Antazoline is an antihistamine agent used for the symptomatic treatment of nasal congestion and allergic conjunctivitis. H1-antihistamines interfere with the agonist action of histamine at the H1 receptor and are administered to attenuate inflammatory process in order to treat conditions such as allergic rhinitis, allergic conjunctivitis, and urticaria. H1-antihistamines act on H1 receptors in T-cells to inhibit the immune response, in blood vessels to constrict dilated blood vessels, and in smooth muscles of lungs and intestines to relax those muscles. H1-antihistamines interfere with the agonist action of histamine at the H1 receptor and are administered to attenuate inflammatory process in order to treat conditions such as allergic rhinitis, allergic conjunctivitis, and urticaria. H1-antihistamines act on H1 receptors in T-cells to inhibit the immune response, in blood vessels to constrict dilated blood vessels, and in smooth muscles of lungs and intestines to relax those muscles. Allergies causes blood vessel dilation which causes swelling (edema) and fluid leakage. Antazoline also inhibits the H1 histamine receptor on bronchiole smooth muscle myocytes. This normally activates the Gq signalling cascade which activates phospholipase C which catalyzes the production of Inositol 1,4,5-trisphosphate (IP3) and Diacylglycerol (DAG). Because of the inhibition, IP3 doesn't activate the release of calcium from the sarcoplasmic reticulum, and DAG doesn't activate the release of calcium into the cytosol of the endothelial cell. This causes a low concentration of calcium in the cytosol, and it, therefore, cannot bind to calmodulin.Calcium bound calmodulin is required for the activation of myosin light chain kinase. This prevents the phosphorylation of myosin light chain 3, causing an accumulation of myosin light chain 3. This causes muscle relaxation, opening up the bronchioles in the lungs, making breathing easier.

Proteins:
Protein kinase C alpha type (PRKCA, P17252); Myosin light chain kinase, smooth muscle (MYLK, Q15746); Histamine H1 receptor (HRH1, P35367); Voltage-dependent P/Q-type calcium channel subunit alpha-1A (CACNA1A, O00555); Voltage-dependent L-type calcium channel subunit beta-1 (CACNB1, Q02641); Voltage-dependent calcium channel subunit alpha-2/delta-2 (CACNA2D2, Q9NY47); Inositol 1,4,5-trisphosphate receptor type 1 (ITPR1, Q14643); Myosin light chain 3 (MYL3, P08590); Calmodulin-1 (CALM1, P0DP23); Phospholipase; Calmodulin; Kinase

Genes in the diagram:
GNAQ, PLCB1, PPP1CB

Compounds and other labels in the diagram:
Antazoline; Calcium; diacylglycerol; Histamine; Inhibition; Inositol 1,4,5-trisphosphate; Magnesium; Manganese; Phosphatidylinositol 4,5-bisphosphate; Protein

References:
PMID 29126136, PMID 17139284, PMID 17016423, PMID 6387510, PMID 6385987, PMID 7925473, PMID 12508121, PMID 3417683, PMID 3357795, PMID 2789520, PMID 11118617, PMID 10760467, PMID 9628581, PMID 10198165